Pathway figure: Planispine A Sensitized Cancer Cells to Cisplatin by Inhibiting the Fanconi Anemia Pathway
Paper: Planispine A Sensitized Cancer Cells to Cisplatin by Inhibiting the Fanconi Anemia Pathway. Thangjam Davis Singh, et al. Molecules. 2022 Nov;27(21):7288. PMC9654912, F1

Caption: Flowchart depicting process of extraction and bioassay-guided purification of Zanthoxylum armatum DC leaf extracts. Successive extractions using different solvents of increasing polarity (hexane < ethyl acetate < butanol < methanol < water) to purify bioactive fractions. The extracts were subjected to fractionation using silica column chromatography and thin-layer chromatography (TLC).
